Isopimaric acid
KEGG compound C09118

Properties:
Formula: C20H30O2
Exact mass: 302.2246
Mol weight: 302.45

Reactions:
Isopimaradienal <=> Isopimaric acid (R09114)

Pathways:
Diterpenoid biosynthesis (map00904)
Biosynthesis of secondary metabolites (map01110)

Classification:
Lipids > PR  Prenol lipids > PR01 Isoprenoids > PR0104 C20 isoprenoids (diterpenes) > PR010408 Pimarane diterpenoids
Phytochemical compounds > Terpenoids > Diterpenoids (C20) > Pimaranes

Cross-references:
CAS: 5835-26-7
PubChem: 11310
LIPIDMAPS: LMPR0104080010
KNApSAcK: C00003444
NIKKAJI: J8.075F
